Regulator: STB5
Organism: Saccharomyces cerevisiae S288C
Source: Saccharomyces Genome Database
Regulator gene: YHR178W, Stb5p

Targets (22):
- PHO89 (YBR296C), Pho89p: microarray RNA expression level
- KNH1 (YDL049C), Knh1p: chromatin immunoprecipitation-chip
- SNQ2 (YDR011W), ATP-binding cassette transporter SNQ2: chromatin immunoprecipitation-chip
- COX20 (YDR231C), Cox20p: chromatin immunoprecipitation-chip
- HEM1 (YDR232W), 5-aminolevulinate synthase: chromatin immunoprecipitation-chip
- YDR248C, gluconokinase: chromatin immunoprecipitation-chip
- DPL1 (YDR294C), sphinganine-1-phosphate aldolase DPL1: chromatin immunoprecipitation-chip
- YEF1 (YEL041W), NADH/NAD(+) kinase: chromatin immunoprecipitation-chip
- YGR161W-A, gag protein: microarray RNA expression level
- SOL3 (YHR163W), 6-phosphogluconolactonase SOL3: chromatin immunoprecipitation-chip; microarray RNA expression level
- STB5 (YHR178W), Stb5p: chromatin immunoprecipitation-chip
- GND1 (YHR183W), phosphogluconate dehydrogenase (decarboxylating) GND1: chromatin immunoprecipitation-chip; microarray RNA expression level
- BNR1 (YIL159W), formin BNR1: chromatin immunoprecipitation-chip
- POT1 (YIL160C), acetyl-CoA C-acyltransferase: chromatin immunoprecipitation-chip
- YKL177W: microarray RNA expression level
- STE3 (YKL178C), Ste3p: microarray RNA expression level
- FRE1 (YLR214W), ferric/cupric-chelate reductase: microarray RNA expression level
- TAL1 (YLR354C), sedoheptulose-7-phosphate:D-glyceraldehyde-3-phosphate transaldolase TAL1: chromatin immunoprecipitation-chip
- YMR315W, uncharacterized protein: chromatin immunoprecipitation-chip
- TOF1 (YNL273W), Tof1p: chromatin immunoprecipitation-chip
- GOR1 (YNL274C), glyoxylate reductase: chromatin immunoprecipitation-chip
- ALD6 (YPL061W), aldehyde dehydrogenase (NADP(+)) ALD6: chromatin immunoprecipitation-chip
